Caption: Model illustrating potential early effects of cold stress on phospholipid metabolism and de novo synthesis in Arabidopsis. The main route to rapid cold-induced PtdOH formation is suggested to be based on the phosphorylation of PLC-generated DAG from PtdInsP (reactions 1/3). The activity of PECT, which produces the precursor of the polar head of PtdEtn, CDP-Etn, is proposed to be down regulated by low ambient temperature (2). This would lead to reduced PtdEtn formation, and potentially, to DAG accumulation, which might cause PtdOH to accumulate as a result from phosphorylation of DAG by a DGK (3), or due to product inhibition of PAP by DAG (4). The major pathway of PtdCho synthesis depends on methylation of EtnP to ChoP by PEAMT, which could be inhibited by PtdOH (5). Note that the model only highlights immediate effects of cold temperature; longer exposure to cold induces a myriad of metabolic changes which impact lipid biosynthesis in different ways. Abbreviations: Acyl-CoA, acyl-coenzyme A; CDS, CDP-DAG synthase; EK, ethanolamine kinase; EPT, CDP-ethanolamine phosphotransferase; GPAT, glycerol 3-phosphate acyltransferase; LPAAT, lysophosphatidic acid acyltransferase; lyso-PtdOH, lysophosphatidic acid.
Paper: Rapid phosphatidic acid accumulation in response to low temperature stress in Arabidopsis is generated through diacylglycerol kinase. Steven A. Arisz, et al. Front Plant Sci. 2013;4:1. PMC3551192, Figure 8
Pathway figure: Model illustrating potential early effects of cold stress on phospholipid metabolism and de novo synthesis in Arabidopsis
